Pathway on KEGG graph by Pathview: pathogenic Escherichia coli infection and TUBB/Rho/ROCK signaling
Novel Discoveries Targeting Pathogenic Gut Microbes and New Therapies in Pancreatic Cancer: Does Pathogenic E. coli Infection Cause Pancreatic Cancer Progression Modulated by TUBB/Rho/ROCK Signaling Pathway? A Bioinformatic Analysis. Wenhao Luo, et al. Biomed Res Int. 2020;2020:2340124. PMC7238364, Figure 4
